Sulfur metabolism

ModelSEED model template for Gram-positive bacteria, version 7. Each reaction is followed by the functional roles that bring it into a model.

H2O + 3-phosphoadenylylsulfate => Phosphate + APS (rxn00360; conditional)
  requires: 3'(2'),5'-bisphosphate nucleotidase (EC 3.1.3.7)
ADP + Sulfate => Phosphate + APS (rxn00380; conditional)
  requires: Sulfur carrier protein clustered with sulfate adenylyltransferase AND sulfate adenylyltransferase (ADP) (EC 2.7.7.5) AND Sulfur carrier protein adenylyltransferase clustered with sulfate adenylyltransferase
H2O + Homocysteine <=> NH3 + H+ + 2-Oxobutyrate + H2S (rxn00949; conditional)
  requires: homocysteine desulfhydrase (EC 4.4.1.2)
6 H+ + Sulfite + 6 Reducedferredoxin => 3 H2O + H2S + 6 Oxidizedferredoxin (rxn14057; conditional)
  requires: Ferredoxin--sulfite reductase, bacillial type (EC 1.8.7.1) OR Ferredoxin--sulfite reductase (EC 1.8.7.1) OR Ferredoxin--sulfite reductase, actinobacterial type (EC 1.8.7.1)
H2O + Sulfite + 2 Cytochrome c3+ <=> Sulfate + 3 H+ + 2 Cytochrome c2+ (rxn00378; conditional)
H2O + O2 + MTTL => H2O2 + Formaldehyde + H+ + H2S (rxn01350; conditional)
2 Cytochrome c3+ + H2S => H+ + S + 2 Cytochrome c2+ (rxn16341; conditional)
  requires: Flavocytochrome c:sulfide dehydrogenase
H2O + O2 + S => H+ + Sulfite (rxn00565; conditional)
H2O + O2 + Sulfite => H2O2 + Sulfate + H+ (rxn00383; conditional)
  requires: probable sufite oxidase (EC 1.8.3.1) AND Probable sulfite reductase AND sulfite oxidase (EC 1.8.3.1)
H2O + Trithionate <=> Sulfate + H+ + H2S2O3 (rxn01415; conditional)
HCN + H2S2O3 <=> H+ + Sulfite + Thiocyanate (rxn01416; conditional)
  requires: Thiosulfate sulfurtransferase GlpE (EC 2.8.1.1) OR Thiosulfate sulfurtransferase, rhodanese (EC 2.8.1.1)
3 NADPH + 3 H+ + Sulfite => 3 H2O + 3 NADP + H2S (rxn00623; conditional)
  requires: Sulfite reductase [NADPH] flavoprotein alpha-component (EC 1.8.1.2) AND Sulfite reductase [NADPH] hemoprotein beta-component (EC 1.8.1.2)
H2S + C15602 + H+ <=> Polysulfide + p-Hydroquinone (rxn40041; conditional)
  requires: Sulfide:quinone oxidoreductase SSO2261 AND Sulfide:quinone oxidoreductase, Type I AND Sulfide:quinone oxidoreductase, Type VI AND Sulfide:quinone oxidoreductase, Type II AND Sulfide:quinone oxidoreductase, Type IV AND Sulfide:quinone oxidoreductase, Type III
H2 + Polysulfide <=> H2S (rxn40203; conditional)
  requires: Sulfhydrogenase subunit beta (EC 1.12.98.4) AND Sulfhydrogenase subunit delta (EC 1.12.1.5) AND Sulfhydrogenase subunit alpha (EC 1.12.1.5) AND Sulfhydrogenase subunit gamma (EC 1.12.98.4)
DMSP <=> H+ + Acrylate + Methyl sulfide (rxn01876; conditional)
  requires: Dimethylsulfoniopropionate (DSMP) lyase DddL (EC 4.4.1.3) AND dimethylpropiothetin dethiomethylase (EC 4.4.1.3)
3-phosphoadenylylsulfate + trdrd => Adenosine 3-5-bisphosphate + H+ + Sulfite + trdox (rxn05239; conditional)
  requires: Thioredoxin OR Phosphoadenylyl-sulfate reductase [thioredoxin] (EC 1.8.4.8) OR Adenylyl-sulfate reductase [thioredoxin] (EC 1.8.4.10)
AMP + H+ + Sulfite + Oxidized glutathione <=> 2 GSH + APS (rxn03983; conditional)
  requires: adenylyl-sulfate reductase (glutathione) (EC 1.8.4.9)
H2O + APS <=> AMP + Sulfate + 2 H+ (rxn00381; conditional)
  requires: adenylylsulfatase (EC 3.6.2.1)
O2 + FMNH2 + methanesulfonate => H2O + FMN + Formaldehyde + H+ + Sulfite (rxn08468; conditional)
  requires: Alkanesulfonate monooxygenase (EC 1.14.14.5) OR FMNH2-dependent alkanesulfonate monooxygenase (EC 1.14.14.5)
2 H2S2O3 + Decylubiquinone <=> Tetrathionate + Decylubiquinol (rxn04961; conditional)
4 H2O + O2 + 4 S => 4 H+ + 2 Sulfite + 2 H2S (rxn05093; conditional)
  requires: sulfur oxygenase/reductase (EC 1.13.11.55) OR sulfur oxygenase reductase
H2S2O3 + DTE <=> H+ + Sulfite + H2S + Oxidized dithioerythritol (rxn11645; conditional)
APS + FADH2 => FAD + AMP + 2 H+ + Sulfite (rxn11934; conditional)
  requires: (Adenylylsulfate reductase alpha-subunit (EC 1.8.99.2) AND Adenylylsulfate reductase beta-subunit (EC 1.8.99.2)) OR adenylyl-sulfate reductase (EC 1.8.99.2)